Category: Peroxisome proliferator activated receptors
Organism: Homo sapiens
Source: HGNC, mainclass

Members (3):
- PPARA, PPARD, PPARG